Race to stymie BTK: zanu zings
The race to stymie BTK: zanu zings. Prashant Kapoor, et al. Blood. 2020 Oct 29;136(18):1997-1999. PMC8555376, F1

Prosurvival signaling triggered by mutated MYD88 in WM and its interaction with BTK. BTK, a protein that is uniquely positioned in the B-cell receptor (BCR) signal transduction pathway, upon phosphorylation, interacts with myeloid differentiation primary response protein (MYD88), a Toll-like receptor (TLR) signaling protein, leading to an adaptive immune response, with IgM formation. BTK inhibition reduces MYD88-BTK complexing, with resultant downregulation of NFκB and apoptosis of WM cells. Both ibrutinib and zanubrutinib irreversibly attach via covalent bonding to Cys481 residue within the BTK pocket, permanently shutting off its signaling capability by disrupting ATP binding. In addition, both ibrutinib and zanubrutinib target HCK, a SRC family member responsible for activating BTK in response to mutated MYD88. Two other irreversible BTK inhibitors, acalabrutinib and tirabrutinib, have demonstrated efficacy in WM. In addition, reversible BTK inhibitors, including vecabrutinib, LOXO-305, and ARQ 531, which can bind noncovalently to BTK, are under evaluation, given their potential to dually inhibit wild-type BTK and Cys481S-mutated BTK. Ulocuplumab, a monoclonal antibody against CXC chemokine receptor 4 (CXCR4) and mavorixafor, a CXCR4 allosteric inhibitor, are being evaluated in partnership with ibrutinib, to overcome CXCR4-mediated resistance.

Possible Homo sapiens genes, matched automatically to the figure's text: LYN, BCR, SYK, STAT3, MTOR, MYD88, IRAK1, BTK, CARD11, BCL10, MALT1, HCK, CXCL12, CXCR4
